Relations of Homo sapiens MAST4 in Comparative Toxicogenomics Database, through Pathway Commons
Gene-to-gene relations here were derived automatically, often by joining two papers through a shared chemical. They need not mean that one gene acts on the other.

MAST4 has its expression controlled by INS [PMID 28628672]; NOG [PMID 27188386].
MAST4 has its state changed by AQP7 [PMID 11972053, 32406909]; AQP9 [PMID 11972053, 19341753, 32406909]; AS3MT [PMID 28537708, 32406909]; CTSL [PMID 23968587, 32406909]; GSTO1 [PMID 16930657, 32406909]; PNP [PMID 12928150, 19248796, 32406909]; SLCO1B1 [PMID 16479312, 32406909].
MAST4 is affected by 3-isobutyl-1-methyl-7H-xanthine [PMID 28628672]; 4,4'-sulfonyldiphenol [PMID 28628672, 31601247]; 5-fluorouracil [PMID 16510598]; Arsenic [PMID 25304211]; BKM120 [PMID 36139627]; CGP 52608 [PMID 28238834]; Enterolactone [PMID 19167446]; FR900359 [PMID 37730182]; Vitamin E [PMID 19244175]; aflatoxin B1 [PMID 21641981, 27153756]; all-trans-retinoic acid [PMID 21934132, 23830798]; arsenite(3-) [PMID 32406909]; benzo[a]pyrene [PMID 27901495, 32234424]; benzo[e]pyrene [PMID 30157460]; bisphenol A [PMID 31601247, 36232920]; bisphenol F [PMID 31601247]; butanal [PMID 26079696]; cadmium dichloride [PMID 12160620]; caffeine [PMID 35688186]; calcitriol [PMID 21592394]; cisplatin [PMID 27392435]; copper(II) sulfate [PMID 19549813]; coumestrol [PMID 19167446]; crocidolite asbestos [PMID 25351596, 29279043]; cyclosporin A [PMID 25562108, 27989131].
MAST4 is affected by dexamethasone [PMID 25047013, 28628672]; dicrotophos [PMID 28302478]; dorsomorphin [PMID 27188386]; formaldehyde [PMID 20655997]; fulvestrant [PMID 31601247]; indometacin [PMID 28628672]; lead(0) [PMID 28903495]; mercury dibromide [PMID 26272509, 27188386]; methapyrilene [PMID 30157460]; phenylmercury acetate [PMID 26272509, 27188386]; silicon dioxide [PMID 25351596, 25895662]; sodium arsenite [PMID 28589171]; sotorasib [PMID 36139627]; testosterone [PMID 21592394]; trametinib [PMID 36139627]; valproic acid [PMID 23179753, 24383497, 24935251, 26272509, 27188386, 28001369 and 2 more]; zoledronic acid [PMID 24714768].
MAST4 is in a complex with G3BP1; RORA.